A KEGG ortholog group

Pathways
  Alzheimer disease (map05010)
  Parkinson disease (map05012)

Diseases
  Ehlers-Danlos syndrome, spondylodysplastic type (H02239)

Functional classification
  KEGG Orthology (KO) > Brite Hierarchies > Protein families: signaling and cellular processes > Transporters
  Transporters > Solute carrier family (SLC) > SLC39: Metal ion transporter

Name of this ortholog: solute carrier family 39 (zinc transporter), member 13
KEGG ortholog K14719
Symbol: SLC39A13, ZIP13

Genes in model organisms
  Homo sapiens (human): SLC39A13
  Mus musculus (house mouse): Slc39a13
  Drosophila melanogaster (fruit fly): Zip99C
  Caenorhabditis elegans (nematode): zipt-13
  Rattus norvegicus (rat): Slc39a13
  Danio rerio (zebrafish): slc39a13

Cross-references
  TC: 2.A.5.4.9 2.A.5.4.12

References
  Bin BH et al. Biochemical characterization of human ZIP13 protein: a homo-dimerized zinc transporter involved in the spondylocheiro dysplastic Ehlers-Danlos syndrome. J Biol Chem 286:40255-65 (2011) doi:10.1074/jbc.M111.256784
